Relations of Homo sapiens CRMP1 in PhosphoSitePlus, through Pathway Commons

CRMP1 has its phosphorylation controlled by AURKA [PMID 19799413]; CDK2 [PMID 16611631, 18003833, 18847512, 20886841, 21712546, 21983960 and 2 more]; CDK5 [PMID 16611631, 18003833, 18510355, 18847512, 20886841, 21712546 and 3 more]; DYRK2 [PMID 16611631, 18003833, 18510355, 21712546]; FYN [PMID 19901323, 20506281, 21437283, 21552520, 22461510, 24349301 and 1 more].
CRMP1 has its state changed by CDK5 [PMID 12372285, 14685275, 16611631, 17607942, 18003833, 18510355 and 6 more]; FYN [PMID 12372285, 14685275, 17607942, 19901323, 20506281, 21437283 and 4 more].